# ptkA

Organism: Mycobacterium tuberculosis
Source: iPTMnet
Note: the organism is that of the substrates

Substrates (phosphorylation sites) (1):
- ptkA (protein tyrosine kinase transcriptional regulator PtkA): Y262 (UniProt); PMID 19366344
